EC 2.1.1.379: [methyl coenzyme M reductase]-L-arginine C-5-methyltransferase (BRENDA)
Reaction: 2 S-adenosyl-L-methionine + + = + + + +
Synonyms: MA4551, methanogenesis marker 10, methanogenesis marker protein 10, MMP10, mmpX

Lyu, Z.; Shao, N.; Chou, C.W.; Shi, H.; Patel, R.; Duin, E.C.; Whitman, W.B. Posttranslational methylation of arginine in methyl coenzyme M reductase has a profound impact on both methanogenesis and growth of Methanococcus maripaludis (2020), J. Bacteriol., 202, e00654-19 .
Organisms: Methanococcus maripaludis
Natural substrates and products: 2 S-adenosyl-L-methionine + [methyl coenzyme-M reductase subunit McrA]-L-arginine275 + reduced acceptor -> S-adenosyl-L-homocysteine + L-methionine + 5'-deoxyadenosine + [methyl coenzyme-M reductase subunit McrA]-(5S)-C-methyl-L-arginine275 + acceptor
Cofactors: S-adenosyl-L-methionine (dependent on)
Function: metabolism (the enzyme plays an important role in methanogenesis)
Variants: G140A/G144A/G146A (the mutant sustains a 15.8% loss in Arg275 methylation as compared to the wild type enzyme); H375F (the mutant sustains a 0.5% loss in Arg275 methylation as compared to the wild type enzyme); H375F/DELTAN371 (the mutant sustains a 42.5% loss in Arg275 methylation as compared to the wild type enzyme); H375G (the mutant sustains a 0.8% loss in Arg275 methylation as compared to the wild type enzyme); N212A/D213A (the mutant sustains a 35% loss in Arg275 methylation as compared to the wild type enzyme)
Names used: methanogenesis marker protein 10; MMP10; mmpX

Radle, M.I.; Miller, D.V.; Laremore, T.N.; Booker, S.J. Methanogenesis marker protein 10 (Mmp10) from Methanosarcina acetivorans is a radical S-adenosylmethionine methylase that unexpectedly requires cobalamin (2019), J. Biol. Chem., 294, 11712-11725 .
Organisms: Methanosarcina acetivorans
Natural substrates and products: 2 S-adenosyl-L-methionine + a [methyl coenzyme-M reductase]-L-arginine285 + reduced acceptor -> S-adenosyl-L-homocysteine + L-methionine + 5'-deoxyadenosine + a [methyl coenzyme-M reductase]-(5S)-C-methyl-L-arginine285 + acceptor
Cofactors: Cobalamin (required for activity); S-adenosyl-L-methionine
Metals and ions: Fe2+ (the enzyme contain 5.09 iron ions per polypeptide)
Subunits: x * 46000, SDS-PAGE; x * 46300, calculated from amino acid sequence
Cloning: expressed in Escherichia coli BL21(DE3) cells
Purification: cobalt-Talon resin column chromatography
Names used: methanogenesis marker protein 10; MMP10

Jarrett, J.T. Surprise! A hidden B12 cofactor catalyzes a radical methylation (2019), J. Biol. Chem., 294, 11726-11727 .
Organisms: Methanosarcina acetivorans
Natural substrates and products: 2 S-adenosyl-L-methionine + a [methyl coenzyme-M reductase]-L-arginine285 + reduced acceptor -> S-adenosyl-L-homocysteine + L-methionine + 5'-deoxyadenosine + a [methyl coenzyme-M reductase]-(5S)-C-methyl-L-arginine285 + acceptor
Cofactors: methylcobalamin (required); S-adenosyl-L-methionine (required)
Names used: methanogenesis marker protein 10; MMP10

Deobald, D.; Adrian, L.; Schöne, C.; Rother, M.; Layer, G. Identification of a unique Radical SAM methyltransferase required for the sp3-C-methylation of an arginine residue of methyl-coenzyme M reductase (2018), Sci. Rep., 8, 7404 .
Organisms: Methanosarcina acetivorans, Methanosarcina acetivorans DSM 2834
Protein: MA_4551 (Q8THG6) [Methanosarcina acetivorans, Methanosarcina acetivorans DSM 2834]
Natural substrates and products: 2 S-adenosyl-L-methionine + a [methyl coenzyme-M reductase]-L-arginine285 + reduced acceptor -> S-adenosyl-L-homocysteine + L-methionine + 5'-deoxyadenosine + a [methyl coenzyme-M reductase]-(5S)-C-methyl-L-arginine285 + acceptor [Methanosarcina acetivorans, Methanosarcina acetivorans DSM 2834]
Function: malfunction (enzyme knockout strains show impaired growth under stress conditions such as the presence of 0.2 mM hydrogen peroxide or elevated temperature (42°C)) [Methanosarcina acetivorans]
Names used: MA4551 [Methanosarcina acetivorans]; methanogenesis marker 10 [Methanosarcina acetivorans]